Organism: Gallus gallus
Source: miRTarBase
Content: experimentally tested microRNA to target interactions; genes are those of the organism named

Repressed targets with strong evidence (1):
- SLC35B4 (solute carrier family 35 member B4): qRT-PCR, Fluorescence reporter assay; PMID 23100621

microRNA: gga-miR-1612
